Candidate Homo sapiens genes, from OCR of the figure and alias matching: ACO1, ACO2, NCKAP1

Caption: Schematic illustration of the metabolic pathway of 5′-aminolevulinic acid (ALA) synthesis in Saccharomyces cerevisiae
Paper: 5-Aminolevulinic acid fermentation using engineered Saccharomyces cerevisiae. Kiyotaka Y. Hara, et al. Microb Cell Fact. 2019;18:194. PMC6839092, Fig. 1
Pathway figure: Schematic illustration of the metabolic pathway of 5′-aminolevulinic acid (ALA) synthesis in Saccharomyces cerevisiae
